Multi-Omics Analysis of Low-Temperature Fruiting Highlights the Promising Cultivation Application of the Nutrients Accumulation in Hypsizygus marmoreus
Multi-Omics Analysis of Low-Temperature Fruiting Highlights the Promising Cultivation Application of the Nutrients Accumulation in Hypsizygus marmoreus. Ming Gong, et al. J Fungi (Basel). 2022 Jul;8(7):695. PMC9315786, F7

A potential model of GCN2-mediated translation regulation for low-temperature fruiting after long postripening (LFLP) in H. marmoreus. Low temperature stimulated the GCN2-mediated eIF2 translation pathway with the enriched amino acids and ATP in LFLP, which are essential for promoting global translation. The synergistically increased citrate and Arg may promote amino acid synthesis and ATP production for global translation in H. marmoreus.
